3-oxolaurate decarboxylase
Rhea reaction RHEA:13385

Enzyme classification: EC 4.1.1.56, 3-oxolaurate decarboxylase
Equation: 3-oxododecanoate + H(+) = 2-undecanone + CO2
Participants:
- 3-oxododecanoate: CHEBI:29743; formula C12H21O3, charge -1; SMILES CCCCCCCCCC(=O)CC(=O)[O-]
- H(+) [hydron]: CHEBI:15378; formula H, charge 1; SMILES [H+]
- 2-undecanone [undecan-2-one]: CHEBI:17700; formula C11H22O, charge 0; SMILES CCCCCCCCCC(C)=O
- CO2 [carbon dioxide]: CHEBI:16526; formula CO2, charge 0; SMILES O=C=O
Reaction SMILES (left to right): CCCCCCCCCC(=O)CC(=O)[O-].[H+]>>CCCCCCCCCC(C)=O.O=C=O
Status: approved, chemically balanced.
Gene Ontology function: GO:0050410 3-oxolaurate decarboxylase activity
Cross-references: MetaCyc 3-OXOLAURATE-DECARBOXYLASE-RXN; KEGG R03747

Literature: PMID:13701396
